Pathway figure: RPA Antagonizes Microhomology-Mediated Repair of DNA Double-Strand Breaks
Paper: RPA Antagonizes Microhomology-Mediated Repair of DNA Double-Strand Breaks. Sarah K Deng, et al. Nat Struct Mol Biol. 2014 Apr;21(4):405-412. PMC3980576, F5
Candidate Homo sapiens genes, from OCR of the figure and alias matching: RPA2, UBA2, RPA3, RPA1

Caption: Sae2 is required for resection initiation and prevention of NHEJ repair in S and G2 phases of the cell cycle. End resection creates ssDNA, the substrate for HR and MMEJ. RPA bound to ssDNA inhibits MMEJ between MH internal to the break ends and promotes HR. When RPA binding to ssDNA is perturbed (RPA*) annealing between MH is increased and the efficiency of HR is reduced.
